Data on one enzyme class from the literature (BRENDA)
Natural substrates and products in Rhodococcus jostii: resorcinol + NADH + H+ + O2 -> hydroxyquinol + NAD+ + H2O (the enzyme gamma-resorcylate catabolic-pathway) [Kasai 2015]
Substrates and products in Rhodococcus jostii: resorcinol + NADH + H+ + O2 -> hydroxyquinol + NAD+ + H2O (resorcinol i.e. benzene-1,3-diol. The enzyme has no activity with NADPH; product: hydroxyquinol i.e. benzene-1,2,4-triol) [Kasai 2015]
Cofactors in Rhodococcus jostii: NADH (the enzyme has no activity with NADPH) [Kasai 2015]
Function in Rhodococcus jostii: metabolism (the enzyme gamma-resorcylate catabolic-pathway) [Kasai 2015]
Expression in Rhodococcus jostii: up-regulated (transcription of tsdB is activated when cells are grown on gamma-resorcylate) [Kasai 2015]
Subunits in Rhodococcus jostii: monomer (1 * 59000, SDS-PAGE) [Kasai 2015]
Molecular weight in Rhodococcus jostii: 59000 Da (1 * 59000, SDS-PAGE) [Kasai 2015]
pH optimum in Rhodococcus jostii: 8 (assay at) [Kasai 2015]
Temperature optimum in Rhodococcus jostii: 30 °C (assay at) [Kasai 2015]
Cloning in Rhodococcus jostii: expression in Escherichia coli BL21 [Kasai 2015]
Purification in Rhodococcus jostii: recombinant His-tagged protein [Kasai 2015]

Enzyme: EC 1.14.13.220: resorcinol 4-hydroxylase (NADH).
BRENDA pathways: resorcinol degradation
MetaCyc pathways: gamma-resorcylate degradation II
Protein in Rhodococcus jostii: studied in [Kasai 2015]
Names used in Rhodococcus jostii: tsdB [Kasai 2015]

References:
[Kasai 2015] Kasai, D.; Araki, N.; Motoi, K.; Yoshikawa, S.; Iino, T.; Imai, S.; Masai, E.; Fukuda, M. gamma-Resorcylate catabolic-pathway genes in the soil actinomycete Rhodococcus jostii RHA1 (2015), Appl. Environ. Microbiol., 81, 7656-7665.